MYO3B (Homo sapiens): relations recorded in HumanCyc
The pairs below are inferred automatically from reactions and complexes. Any citations are for those, not for the pair itself.

MYO3B catalyses a step that follows the step catalysed by OGA [PMID 11788610].